Organism: Homo sapiens

## Subunits
Cyclin-H (CCNH, UniProt P51946). Regulates CDK7, the catalytic subunit of the CDK-activating kinase (CAK) enzymatic complex. CAK activates the cyclin-associated kinases CDK1, CDK2, CDK4 and CDK6 by threonine phosphorylation. CAK complexed to the core-TFIIH basal transcription factor activates RNA polymerase II by serine phosphorylation of the repetitive C-terminal domain (CTD) of its large subunit (POLR2A), allowing its escape from the promoter and elongation of the transcripts. Involved in cell cycle control and in RNA transcription by RNA polymerase II. Its expression and activity are constant throughout the cell cycle.
Cell division protein kinase 7 (CDK7, UniProt P50613), EC 2.7.11.22; 2.7.11.23. Cyclin-dependent kinases (CDKs) are activated by the binding to a cyclin and mediate the progression through the cell cycle. Each different complex controls a specific transition between two subsequent phases in the cell cycle. CDK7 is the catalytic subunit of the CDK-activating kinase (CAK) complex, a serine-threonine kinase. CAK activates the cyclin-associated kinases CDK1, CDK2, CDK4 and CDK6 by threonine phosphorylation. CAK complexed to the core-TFIIH basal transcription factor activates RNA polymerase II by serine phosphorylation of the repetitive C-terminus domain (CTD) of its large subunit (POLR2A), allowing its escape from the promoter and elongation of the transcripts. Involved in cell cycle control and in RNA transcription by RNA polymerase II. Its expression and activity are constant throughout the cell cycle
CDK-activating kinase assembly factor MAT1 (MNAT1, UniProt P51948). Stabilizes the cyclin H-CDK7 complex to form a functional CDK-activating kinase (CAK) enzymatic complex. CAK activates the cyclin-associated kinases CDK1, CDK2, CDK4 and CDK6 by threonine phosphorylation. CAK complexed to the core-TFIIH basal transcription factor activates RNA polymerase II by serine phosphorylation of the repetitive C-terminal domain (CTD) of its large subunit (POLR2A), allowing its escape from the promoter and elongation of the transcripts. Involved in cell cycle control and in RNA transcription by RNA polymerase II.

Enzyme or complex: CAK complex (Cdk-activating kinase complex)